Taok1 (TAO kinase 1)
Rattus norvegicus, PhosphoSitePlus kinase-substrate dataset

Notation: residue and position, then seven residues on each side, with modifiable residues in lower case

Substrates (1):
- Mark2 (microtubule affinity regulating kinase 2): T208 TFGNKLDtFCGsPPY in Pkinase (in vivo and in vitro)
